PIR: pathway-derived functional interactions
Reactome functional interaction network. Organism: Homo sapiens.

PIR is acted on by [expression control] BCL3, NFIC.
PIR is functionally linked, without direction, to [same complex, same reaction] NCK1.
PIR is functionally linked, without direction, to [same complex, shared input] RAC1.
PIR is functionally linked, without direction, to [same complex] HEL-S-275, JAK2, WASF2.